EC 3.1.1.2: arylesterase (BRENDA) (part 6 of 10)
Reaction: a phenyl acetate + H2O = a phenol + acetate

kcat (continued):
- 9.3 s-1 for S-methyl thiobutanoate (immobilized cross-linked enzyme aggregate, at pH 7.0 and 25°C); Gluconobacter oxydans [Inmaculada 2016]
- 9.8 s-1 for 1-naphthyl butyrate (immobilized cross-linked enzyme aggregate, at pH 7.0 and 25°C); Gluconobacter oxydans [Inmaculada 2016]
- 97.2 s-1 for 4-nitrophenyl butanoate (pH 7.0, 25°); Gluconobacter oxydans [Navarro-Gonzalez 2012]
- 99 s-1 for 3-naphthyl acetate (pH 7.0, 25°); Gluconobacter oxydans [Navarro-Gonzalez 2012]

kcat/KM:
- 0.000133 mM-1 s-1 for phenyl acetate (isozyme 192R, in 50 mM Tris-HCl (pH 8.0), 1 mM CaCl2, 25°C); Homo sapiens [Bayrak 2011]
- 0.0423 mM-1 s-1 for phenyl acetate (pH 8.3, 25°C); Sulfolobus acidocaldarius [Bzdrenga 2014]
- 0.06 mM-1 s-1 for 4-nitrophenyl acetate (pH 8.3, 25°C); Sulfolobus acidocaldarius [Bzdrenga 2014]
- 0.1 mM-1 s-1 for cephalosporin C (immobilized cross-linked enzyme aggregate, at pH 8.0 and 30°C); Gluconobacter oxydans [Inmaculada 2016]
- 0.2 mM-1 s-1 for 4-nitrophenyl acetate (pH 6.5, 50°C); Vulcanisaeta moutnovskia [Kallnik 2014]
- 0.9 mM-1 s-1 for 7-aminocephalosporanic acid (immobilized cross-linked enzyme aggregate, at pH 8.0 and 30°C); Gluconobacter oxydans [Inmaculada 2016]
- 0.98 mM-1 s-1 for phenyl acetate (isozyme 192Q, in 50 mM Tris-HCl (pH 8.0), 1 mM CaCl2, 25°C); Homo sapiens [Bayrak 2011]
- 1 mM-1 s-1 for S-methyl thiobutanoate (immobilized cross-linked enzyme aggregate, at pH 7.0 and 25°C); Gluconobacter oxydans [Inmaculada 2016]
- 1.6 mM-1 s-1 for 4-nitrophenyl acetate (pH 8.0, 25°C); Sulfolobus islandicus [Hiblot 2012]
- 10600 mM-1 s-1 for 4-nitrophenyl acetate (pH 7.0, 25°); Gluconobacter oxydans [Navarro-Gonzalez 2012]
- 110 mM-1 s-1 for 1-naphthyl acetate (immobilized cross-linked enzyme aggregate, at pH 7.0 and 25°C); Gluconobacter oxydans [Inmaculada 2016]
- 1100 mM-1 s-1 for 2-naphthyl acetate (immobilized cross-linked enzyme aggregate, at pH 7.0 and 25°C); Gluconobacter oxydans [Inmaculada 2016]
- 1480 mM-1 s-1 for phenyl acetate (immobilized cross-linked enzyme aggregate, at pH 7.0 and 25°C); Gluconobacter oxydans [Inmaculada 2016]
- 1612 mM-1 s-1 for 1-naphthyl acetate (in 50 mM Tris-HCl (pH 8.0), at 37°C); uncultured organism [Wang 2011]
- 1670 mM-1 s-1 for phenyl acetate (in 50 mM Tris-HCl buffer, 10 mM CaCl2, pH 7.4); Homo sapiens [Otto 2010]
- 185.6 mM-1 s-1 for phenyl acetate (mutant H115W/R192K, pH 8.0, 25°C); Homo sapiens [Bajaj 2014]
- 1900 mM-1 s-1 for 3-naphthyl butanoate (pH 7.0, 25°); Gluconobacter oxydans [Navarro-Gonzalez 2012]
- 19100 mM-1 s-1 for 3-naphthyl acetate (pH 7.0, 25°); Gluconobacter oxydans [Navarro-Gonzalez 2012]
- 2.8 mM-1 s-1 for S-methyl thiobutanoate (pH 8.0, 25°); Gluconobacter oxydans [Navarro-Gonzalez 2012]
- 20 mM-1 s-1 for 1-naphthyl butyrate (immobilized cross-linked enzyme aggregate, at pH 7.0 and 25°C); Gluconobacter oxydans [Inmaculada 2016]
- 204.5 mM-1 s-1 for 4-nitrophenyl acetate (in 50 mM Tris-HCl (pH 8.0), at 37°C); uncultured organism [Wang 2011]
- 220 mM-1 s-1 for 2-naphthyl butyrate (immobilized cross-linked enzyme aggregate, at pH 7.0 and 25°C); Gluconobacter oxydans [Inmaculada 2016]
- 23100 mM-1 s-1 for phenyl acetate (pH 7.0, 25°); Gluconobacter oxydans [Navarro-Gonzalez 2012]
- 240 mM-1 s-1 for 4-nitrophenyl butyrate (immobilized cross-linked enzyme aggregate, at pH 7.0 and 25°C); Gluconobacter oxydans [Inmaculada 2016]
- 2400 mM-1 s-1 for 7-aminocephalosporanic acid (free enzyme, at pH 8.0 and 30°C); Gluconobacter oxydans [Inmaculada 2016]
- 270 mM-1 s-1 for 4-nitrophenyl acetate (immobilized cross-linked enzyme aggregate, at pH 7.0 and 25°C); Gluconobacter oxydans [Inmaculada 2016]
- 2700 mM-1 s-1 for cephalosporin C (free enzyme, at pH 8.0 and 30°C); Gluconobacter oxydans [Inmaculada 2016]
- 401.4 mM-1 s-1 for phenyl acetate (in 50 mM Tris-HCl (pH 8.0), at 37°C); uncultured organism [Wang 2011]
- 401.7 mM-1 s-1 for phenyl acetate (wild-type, pH 8.0, 25°C); Homo sapiens [Bajaj 2014]
- 4200 mM-1 s-1 for 4-nitrophenyl acetate (recombinant enzyme, in 20 mM Tris-HCl buffer, pH 7.4, 1 mM CaCl2, temperature not specified in the publication); Homo sapiens [Valiyaveettil 2011b]
- 4700 mM-1 s-1 for 4-nitrophenyl acetate (in 20 mM Tris-HCl buffer, pH 7.4, 1 mM CaCl2, temperature not specified in the publication); Homo sapiens [Valiyaveettil 2011b]
- 48.6 mM-1 s-1 for phenyl acetate (mutant H115W, pH 8.0, 25°C); Homo sapiens [Bajaj 2014]
- 540 mM-1 s-1 for 2-naphthyl butanoate (pH 7.0, 25°); Gluconobacter oxydans [Navarro-Gonzalez 2012]
- 560 mM-1 s-1 for 4-nitrophenyl butanoate (pH 7.0, 25°); Gluconobacter oxydans [Navarro-Gonzalez 2012]
- 6900 mM-1 s-1 for 2-naphthyl acetate (pH 7.0, 25°); Gluconobacter oxydans [Navarro-Gonzalez 2012]
- 7500 mM-1 s-1 for 4-nitrophenyl acetate (in 20 mM Tris-HCl buffer, pH 7.4, 1 mM CaCl2, temperature not specified in the publication); Oryctolagus cuniculus [Valiyaveettil 2011b]

Specific activity:
- activity of different genotypes after exposure to high or low organophosphorous compound levels, overview; Homo sapiens [Sirivarasai 2007]
- assay developemnt; Homo sapiens [Lorentz 2001]
- substrate specificity; Lactobacillus helveticus [Fenster 2000]
- 0.00014 µmol/min/mg (partially purified enzyme, substrate diclofop methyl); Avena fatua [Cummins 2001]
- 0.00024 µmol/min/mg (partially purified enzyme, substrate binapacryl); Triticum aestivum [Cummins 2001]
- 0.00031 µmol/min/mg (partially purified enzyme, substrate binapacryl, population Rothamsted); Alopecurus myosuroides [Cummins 2001]
- 0.00043 µmol/min/mg (partially purified enzyme, substrate binapacryl, population Peldon); Alopecurus myosuroides [Cummins 2001]
- 0.00049 µmol/min/mg (partially purified enzyme, substrate binapacryl); Avena fatua [Cummins 2001]
- 0.00066 µmol/min/mg (partially purified enzyme, substrate diclofop methyl); Alopecurus myosuroides [Cummins 2001]
- 0.0048 µmol/min/mg (partially purified enzyme, substrate bromoxynil octanoate, population Peldon); Alopecurus myosuroides [Cummins 2001]
- 0.0056 µmol/min/mg (partially purified enzyme, substrate bromoxynil octanoate); Triticum aestivum [Cummins 2001]
- 0.006 µmol/min/mg (purified enzyme, substrate binapacryl); Triticum aestivum [Cummins 2001]
- 0.0061 µmol/min/mg (partially purified enzyme, substrate bromoxynil octanoate, population Rothamsted); Alopecurus myosuroides [Cummins 2001]
- 0.007 µmol/min/mg (partially purified enzyme, substrate bromoxynil octanoate); Avena fatua [Cummins 2001]
- 0.03 µmol/min/mg (partially purified enzyme, substrate 4-nitrophenyl acetate); Avena fatua [Cummins 2001]
- 0.04 µmol/min/mg (partially purified enzyme, substrate 4-nitrophenyl acetate); Alopecurus myosuroides [Cummins 2001]
- 0.0636 µmol/min/mg; Homo sapiens [Antognelli 2009]
- 0.08 µmol/min/mg (partially purified enzyme, substrate 4-nitrophenyl acetate); Triticum aestivum [Cummins 2001]
- 0.086 µmol/min/mg (pH 8.0, 25°C, substrate: phenyl acetate, purified recombinant enzyme); Homo sapiens [Draganov 2005]
- 0.19 µmol/min/mg (purified enzyme, substrate bromoxynil octanoate); Triticum aestivum [Cummins 2001]
- 0.41 µmol/min/mg; Streptomyces olivochromogenes [Johnson 1988]
- 0.7 µmol/min/mg (pH 8.0, 25°C, substrate: 4-nitrophenyl acetate, purified recombinant enzyme); Homo sapiens [Draganov 2005]
- 0.96 µmol/min/mg (pH 8.0, 25°C, substrate: 4-nitrophenyl propionate, purified recombinant enzyme); Homo sapiens [Draganov 2005]
- 1.22 µmol/min/mg (isozyme 192Q, crude enzyme, using phenyl acetate as substrate, in 50 mM Tris-HCl (pH 8.0), 1 mM CaCl2, 25°C); Homo sapiens [Bayrak 2011]
- 1.3 µmol/min/mg (pH 8.0, 25°C, substrate: 4-nitrophenyl butyrate, purified recombinant enzyme); Homo sapiens [Draganov 2005]
- 1.34 µmol/min/mg (isozyme 192R, crude enzyme, using phenyl acetate as substrate, in 50 mM Tris-HCl (pH 8.0), 1 mM CaCl2, 25°C); Homo sapiens [Bayrak 2011]
- 1.4 µmol/min/mg (pH 8.0, 25°C, substrate: 4-nitrophenyl butyrate, purified recombinant enzyme); Homo sapiens [Draganov 2005]
- 1048 µmol/min/mg (isozyme 192R, after 783fold purification, using phenyl acetate as substrate, in 50 mM Tris-HCl (pH 8.0), 1 mM CaCl2, 25°C); Homo sapiens [Bayrak 2011]
- 11.4 µmol/min/mg (pH 8.0, 25°C, substrate: 4-nitrophenyl butyrate, purified recombinant enzyme); Homo sapiens [Draganov 2005]
- 1120 µmol/min/mg (pH 8.0, 25°C, substrate: phenyl acetate, purified recombinant enzyme); Homo sapiens [Draganov 2005]
- 13.6 µmol/min/mg (pH 8.0, 25°C, substrate: 4-nitrophenyl propionate, purified recombinant enzyme); Homo sapiens [Draganov 2005]
- 15 µmol/min/mg; Homo sapiens [Lu 2006]
- 15 µmol/min/mg (pH 8.0, 25°C, substrate: 4-nitrophenyl acetate, purified recombinant enzyme); Homo sapiens [Draganov 2005]
- 155 µmol/min/mg; Cavia porcellus [Bosmann 1972]
- 155.6 µmol/min/mg (37°C, pH 7.6); Cavia porcellus [Bosmann 1972]
- 159.2 µmol/min/mg (purified enzyme, substrate beta-naphthyl acetate); Triticum aestivum [Cummins 2001]
- 170.7 µmol/min/mg (purified enzyme, substrate alpha-naphthyl acetate); Triticum aestivum [Cummins 2001]
- 20.7 µmol/min/mg (pH 8.0, 25°C, substrate: 4-nitrophenyl propionate, purified recombinant enzyme); Homo sapiens [Draganov 2005]
- 214 µmol/min/mg (pH 7.0, 25°C); Gluconobacter oxydans [Navarro-Gonzalez 2012]
- 3.5 µmol/min/mg (enzyme purified from serum, in 20 mM Tris-HCl buffer (pH 7.4), at 37°C); Homo sapiens, Oryctolagus cuniculus [Valiyaveettil 2010]
- 3.81 µmol/min/mg; Saccharomyces cerevisiae [Toshimitsu 1986]
- 39 µmol/min/mg (pH 8.0, 25°C, substrate: 4-nitrophenyl acetate, purified recombinant enzyme); Homo sapiens [Draganov 2005]
- 4.1 µmol/min/mg (pH 8.0, 25°C, substrate: phenyl acetate, purified recombinant enzyme); Homo sapiens [Draganov 2005]
- 4.18 µmol/min/mg (purified enzyme, substrate 4-nitrophenyl butyrate); Triticum aestivum [Cummins 2001]
- 40 µmol/min/mg; Bos taurus [Don 1975]
- 42.4 µmol/min/mg (pH 7.0, 30°C); Diabrotica virgifera virgifera [Zhou 2004]
- 465 µmol/min/mg (recombinant enzyme after 90fold purification); Homo sapiens [Stevens 2008]
- 486-519 µmol/min/mg (purified recombinant wild-type enzyme, substrate phenyl acetate); Lactobacillus helveticus [Fenster 2000]
- 5.15 µmol/min/mg (recombinant enzyme from crude cell extract); Homo sapiens [Stevens 2008]
- 558 µmol/min/mg (purified enzyme from phenotype A blood plasma); Homo sapiens [Gan 1991]
- 5580 µmol/min/mg (recombinant enzyme after 858.5fold purification, using phenyl acetate as substrate, at 60°C and pH 7.0); Saccharolobus solfataricus [Park 2008]
- 6.5 µmol/min/mg (recombinant enzyme from crude cell extract, using phenyl acetate as substrate, at 60°C and pH 7.0); Saccharolobus solfataricus [Park 2008]
- 623 µmol/min/mg (purified recombinant wild-type enzyme, substrate phenyl acetate in presence of 3.5% NaCl); Lactobacillus helveticus [Fenster 2000]
- 721 µmol/min/mg; Homo sapiens [Nguyen 2009]
- 77.9 µmol/min/mg (purified enzyme, substrate 4-nitrophenyl acetate); Triticum aestivum [Cummins 2001]
- 8.5 µmol/min/mg (recombinant enzyme, after purification, in 20 mM Tris-HCl buffer (pH 7.4), at 37°C); Homo sapiens [Valiyaveettil 2010]
- 85.05 µmol/min/mg (using phenyl acetate as substrate (arylesterase activity of PON1), at 25°C); Homo sapiens [Pasca 2010]
- 882 µmol/min/mg (purified enzyme from phenotype A blood plasma); Homo sapiens [Gan 1991]
- 970 µmol/min/mg (isozyme 192Q, after 795fold purification, using phenyl acetate as substrate, in 50 mM Tris-HCl (pH 8.0), 1 mM CaCl2, 25°C); Homo sapiens [Bayrak 2011]

Function:
- physiological function (after 6 months of anti-tumour necrosis factor therapy, initial improvement of arylesterase activity parallels a decrease in the inflammatory status); Homo sapiens [Popa 2009]
- physiological function (alpha-esterase and beta-esterase strain D70 shows high growth rate); Rhizobium leguminosarum [Grassano 2009]
- physiological function (alpha-esterase and beta-esterase strains Lq51, Lq22, B36, B58, B399 and U137 show high growth rates); Sinorhizobium meliloti [Grassano 2009]
- physiological function (alpha-esterase and beta-esterase strains U510, LL30, LL32 and CH38 show medium growth rates); Mesorhizobium loti [Grassano 2009]
- physiological function (basal and salt-stimulated arylesterase activity is significantly lower in patients with gestational diabetes mellitus compared to controls, while lipid hydroperoxide levels are significantly higher. Among gestational diabetes patients, serum arylesterase activity is inversely correlated with lipid hydroperoxide levels. Decreased serum arylesterase activity may play a role in the potential early pathogenesis for atherosclerotic heart disease in gestational diabetes mellitus beyond its antioxidant properties); Homo sapiens [Camuzcuoglu 2009b]
- physiological function (baseline and stimulated paraoxonase (PON1) and ARE activities are significantly lower in patients with chronic liver disease (by 32%) than in controls. ARE activity is significantly decreased (by 55%) in liver cirrhosis patients. ARE activity is significantly lower (by 35%) in cirrhotic patients compared with the chronic hepatitis group. ARE/high-density lipoprotein and the ARE/apolipoprotein A1 ratios are significantly reduced in patients with chronic hepatitis compared with controls. Similarly, the ARE/high-density lipoprotein and the ARE/apolipoprotein A1 ratios are significantly lower in patients with cirrhosis than in controls); Homo sapiens [Keskin 2009]
- physiological function (caterpillar of the Trichoplusia ni moth can be used as an expression system to produce large quantities of functional recombinant enzyme); Homo sapiens [Otto 2010]
- physiological function (low AREase catalytic efficiency (i.e., the Q192 alloform for chlorpyrifos oxon hydrolysis) and low plasma AREase activity are associated with butyrylcholinesterase inhibition among organophosphate-exposed agricultural pesticide handlers. Q192R genotype modifies the relation between plasma AREase activity and butyrylcholinesterase inhibition); Homo sapiens [Hofmann 2009]
- physiological function (the presence of a particular amino acid residue at position 192 differentially alters the effect of the H115W substitution, and the H115 residue is not always needed for the lactonase and arylesterase activities of the enzyme. The amino acid residues at position 192 and 115 act in conjunction in modulating the hydrolytic activities of the enzyme); Homo sapiens [Bajaj 2014]
- physiological function contains a catalytic triad (Ser10, Asp187, and His190) and oxyanion holes (Ser10-Gly50-Asn90). Spherical or globular aggregates are formed with 1-butyl-3-methylimidazolium tetrafluoroborate, while amorphous aggregates are formed with 1-butyl-3-methylimidazolium bis(trifluoromethylsulfonyl)imide; Sinorhizobium meliloti 1021 [Hwang 2010]

Expression:
- there is no significant differences in enzyme levels between the patients with autoimmune thyroid disease and healthy control groups; Homo sapiens [Korkmaz 2016]
- down-regulated (arylesterase activity is decreased in patients with lacunar infections); Homo sapiens [Moghtaderi 2011]
- down-regulated (arylesterase activity is significantly lower in patients with chronic active hepatitis B compared to hepatitis B carrier patients or control group patients); Homo sapiens [Duygu 2011]
- down-regulated (blood serum enzyme activity significantly decreases in acute myeloid leukemia); Homo sapiens [Cebi 2015]
- down-regulated (enzyme activities in fluorosis patients are considerably decreased up to 56.45% (mild), 61.5% (moderate) and 50% (severe) as compared to control group); Homo sapiens [Arulkumar 2017]
- down-regulated (enzyme levels are significantly lower in patients affected by mild cognitive impairment, vascular dementia, late onset Alzheimer's disease, late onset Alzheimer's disease-vascular dementia mixed dementia as well as those with multiple sclerosis as compared to healthy controls); Homo sapiens [Castellazzi 2016]
- down-regulated (enzyme levels of infants in fasting are significantly lower than the values in postprandial); Homo sapiens [Kahveci 2015]
- down-regulated (enzyme levels of the patients with papillary thyroid cancer are significantly lower compared to those of the control group); Homo sapiens [Korkmaz 2015]
- down-regulated (mean values of serum arylesterase activity decrease significantly in stage 3 and stage 4 esophageal cancer patients compared with stage 2 esophageal cancer patients); Homo sapiens [Cayir 2010]
- down-regulated (serum arylesterase activity is significantly lower in patients with metabolic syndrome than healthy subjects); Homo sapiens [Hashemi 2011]
- down-regulated (the enzyme activity is reduced in Behcet's disease); Homo sapiens [Kul 2017]
- down-regulated (there is a significant decrease of arylesterase activity of paraoxonase as a result of hypercholesterolemic diet feeding. Supplementation of rats with 3% (w/v) L-Arg in drinking water with standard diet or hypercholesterolemic diet markedly preserves enzymatic arylesterase activity in respect to rats receiving hypercholesterolemic diet without any treatment); Rattus norvegicus [Harisa 2011]
- up-regulated (both Wakame and Nori algae diets significantly increase arylesterase activity. Arylesterase activity increases in cholesterol-enriched-diet and Wakame-diet rats but not in Nori-diet rats compared with their corresponding counterparts); Rattus norvegicus [Olivero-David 2011]
- up-regulated (the mean serum arylesterase activity is significantly higher in the esophageal cancer group compared to healthy controls); Homo sapiens [Cayir 2010]

Localisation:
- associated with high-density lipoprotein; Bos taurus [Miyamoto 2005]
- high density lipoprotein-associated enzyme; Homo sapiens [Khersonsky 2006]
- endoplasmic reticulum; Mus musculus [Chang 2008]
- extracellular (from plasma); Homo sapiens [Nguyen 2004]
- extracellular (serum); Homo sapiens [Lorentz 2001]
- microsome; Cavia porcellus, Rattus norvegicus [Bosmann 1972, Pond 1998, Rodrigo 1999, Rodrigo 2003]
- microsome (good marker enzyme); Cavia porcellus [Bosmann 1972]
- rough endoplasmic reticulum (good marker enzyme); Cavia porcellus [Bosmann 1972]
- synaptosome; Cavia porcellus [Bosmann 1972]

Source tissue:
- bacterium from goat rumen content; uncultured organism [Wang 2011]
- BEAS-2B cell; Homo sapiens [Antognelli 2009]
- blood; Homo sapiens [Hofmann 2009, Dias 2014, Kul 2017, Zsiros 2016]
- blood (PON1 activity is lower in chronic hepatitis patients compared with the control subjects); Homo sapiens [Kilic 2005]
- blood (of patients with disorders of galactose metabolism. Low total antioxidant status and high galactose 1-phosphate levels may reduce activity of paraoxonase 1/arylesterase); Homo sapiens [Schulpis 2007a]
- blood plasma; Homo sapiens, Mus musculus, Rattus norvegicus [Nguyen 2004, Nguyen 2006, Rochu 2007, Park 2006, Tavori 2008, Kasprzak 2009, Pasca 2010, Jaichander 2008, Richter 2009, Harisa 2011, Olivero-David 2011]
- blood serum; Homo sapiens, Oryctolagus cuniculus, Bos taurus [Smolen 1991, Haagen 1992, Kuo 1995, Billecke 2000, Yeung 2004, Draganov 2005, Miyamoto 2005, Santanam 2007, Sirivarasai 2007, Isik 2007, Abulimite 2015, Tripathy 2017, Arulkumar 2017, Bizon 2018, Kahveci 2015, Cebi 2015, Perla-Kajan 2018, Castellazzi 2016, Korkmaz 2016, Korkmaz 2015]
- blood serum (PON1 activity determined towards the synthetic compounds paraoxon and phenyl acetate reflects no association with markers of oxidative stress); Homo sapiens [Sumegova 2006]
- blood serum (contains A-type paraoxonase and B-type paraoxonase); Homo sapiens [Kuo 1995]

References:
[Johnson 1988] Johnson, K.G.; Fontana, J.D.; MacKenzie, C.R. Measurement of acetylxylan esterase in Streptomyces (1988), Methods Enzymol., 160, 551-560.
[Toshimitsu 1986] Toshimitsu, N.; Hamada, H.; Kojima, M. Purification and some properties of an esterase from yeast (1986), J. Ferment. Technol., 64, 459-462.
[Don 1975] Don, M.M.; Masters, C.J.; Winzor, D.J. Further evidence for the concept of bovine plasma arylesterase as a lipoprotein (1975), Biochem. J., 151, 625-630.
[Bosmann 1972] Bosmann, H.B. Membrane marker enzymes. Characterization of an arylesterase of guinea pig cerebral cortex utilizing p-nitrophenyl acetate as substrate (1972), Biochim. Biophys. Acta, 276, 180-191.
[Gan 1991] Gan, K.N.; Smolen, A.; Eckerson, H.W.; La Du, B.N. Purification of human serum paraoxonase/arylesterase. Evidence for one esterase catalyzing both activities (1991), Drug Metab. Dispos., 19, 100-106.
[Smolen 1991] Smolen, A.; Eckerson, H.W.; Gan, K.N.; Hailat, N.; La Du, B.N. Characteristics of the genetically determined allozymic forms of human serum paraoxonase/arylesterase (1991), Drug Metab. Dispos., 19, 107-112.
[Haagen 1992] Haagen, L.; Brock, A. A new automated method for phenotyping arylesterase (EC 3.1.1.2) based upon inhibition of enzymatic hydrolysis of 4-nitrophenyl acetate by phenyl acetate (1992), Eur. J. Clin. Chem. Clin. Biochem., 30, 391-395.
[Pond 1998] Pond, A.L.; Chambers, H.W.; Coyne, C.P.; Chamers, J.E. Purification of two rat hepatic proteins with A-esterase activity toward chlorpyrifos-oxon and paraoxon (1998), J. Pharmacol. Exp. Ther., 286, 1404-1411.
[Rodrigo 1999] Rodrigo, L.; Gil, F.; Hernandez, A.F.; Pla, A. Identification of two rat liver proteins with paraoxonase activity: biochemical evidence for the identity of paraoxonase and arylesterase (1999), Chem. Biol. Interact., 119-120, 263-275.
[Kuo 1995] Kuo, C.L.; La Du, B.N. Comparison of purified human and rabbit serum paraoxonases (1995), Drug Metab. Dispos., 23, 935-944.
[Rodrigo 2003] Rodrigo, L.; Gil, F.; Hernandez, A.F.; Lopez, O.; Pla, A. Identification of paraoxonase 3 in rat liver microsomes: purification and biochemical properties (2003), Biochem. J., 376, 261-268.
[Lorentz 2001] Lorentz, K.; Wirtz, W.; Weiss, T. Continuous monitoring of arylesterase in human serum (2001), Clin. Chim. Acta, 308, 69-78.
[Billecke 2000] Billecke, S.; Draganov, D.; Counsell, R.; Stetson, P.; Watson, C.; Hsu, C.; La Du, B.N. Human serum paraoxonase (PON1) isozymes Q and R hydrolyze lactones and cyclic carbonate esters (2000), Drug Metab. Dispos., 28, 1335-1342.
[Fenster 2000] Fenster, K.M.; Parkin, K.L.; Steele, J.L. Characterization of an arylesterase from Lactobacillus helveticus CNRZ32 (2000), J. Appl. Microbiol., 88, 572-583.
[Cummins 2001] Cummins, I.; Burnet, M.; Edwards, R. Biochemical characterization of esterases active in hydrolysing xenobiotics in wheat and competing weeds (2001), Physiol. Plant., 113, 477-485.
[Yeung 2004] Yeung, D.T.; Josse, D.; Nicholson, J.D.; Khanal, A.; McAndrew, C.W.; Bahnson, B.J.; Lenz, D.E.; Cerasoli, D.M. Structure/function analyses of human serum paraoxonase (HuPON1) mutants designed from a DFPase-like homology model (2004), Biochim. Biophys. Acta, 1702, 67-77.
[Nguyen 2004] Nguyen, S.D.; Sok, D.E. Effect of 3,4-dihydroxyphenylalanine on Cu2+-induced inactivation of HDL-associated paraoxonase1 and oxidation of HDL; inactivation of paraoxonase1 activity independent of HDL lipid oxidation (2004), Free Radic. Res., 38, 969-976.
[Khersonsky 2006] Khersonsky, O.; Tawfik, D.S. The histidine 115-histidine 134 dyad mediates the lactonase activity of mammalian serum paraoxonases (2006), J. Biol. Chem., 281, 7649-7656.
[Draganov 2005] Draganov, D.I.; Teiber, J.F.; Speelman, A.; Osawa, Y.; Sunahara, R.; La Du, B.N. Human paraoxonases (PON1, PON2, and PON3) are lactonases with overlapping and distinct substrate specificities (2005), J. Lipid Res., 46, 1239-1247.
[Miyamoto 2005] Miyamoto, T.; Takahashi, Y.; Oohashi, T.; Sato, K.; Oikawa, S. Bovine paraoxonase 1 activities in serum and distribution in lipoproteins (2005), J. Vet. Med. Sci., 67, 243-248.
[Zhou 2004] Zhou, X.; Scharf, M.E.; Sarath, G.; Meinke, L.J.; Chandler, L.D.; Siegfried, B.D. Partial purification and characterization of a methyl-parathion resistance-associated general esterase in Diabrotica virgifera virgifera (Coleoptera: Chrysomelidae) (2004), Pestic. Biochem. Physiol., 78, 114-125.
[Lu 2006] Lu, H.; Zhu, J.; Zang, Y.; Ze, Y.; Qin, J. Cloning, purification, and refolding of human paraoxonase-3 expressed in Escherichia coli and its characterization (2006), Protein Expr. Purif., 46, 92-99.
[Kilic 2005] Kilic, S.S.; Aydin, S.; Kilic, N.; Erman, F.; Celik, I. Serum arylesterase and paraoxonase activity in patients with chronic hepatitis (2005), World J. Gastroenterol., 11, 7351-7354.
[Sumegova 2006] Sumegova, K.; Blazicek, P.; Waczulikova, I.; Zitnanova, I.; Durackova, Z. Activity of paraoxonase 1 (PON1) and its relationship to markers of lipoprotein oxidation in healthy Slovaks (2006), Acta Biochim. Pol., 53, 783-787.
[Santanam 2007] Santanam, N.; Parthasarathy, S. Aspirin is a substrate for paraoxonase-like activity: implications in atherosclerosis (2007), Atherosclerosis, 191, 272-275.
[Nguyen 2006] Nguyen, S.D.; Sok, D.E. Preferable stimulation of PON1 arylesterase activity by phosphatidylcholines with unsaturated acyl chains or oxidized acyl chains at sn-2 position (2006), Biochim. Biophys. Acta, 1758, 499-508.
[Rochu 2007] Rochu, D.; Renault, F.; Clery-Barraud, C.; Chabriere, E.; Masson, P. Stability of highly purified human paraoxonase (PON1): Association with human phosphate binding protein (HPBP) is essential for preserving its active conformation(s) (2007), Biochim. Biophys. Acta, 1774, 874-883.
[Sirivarasai 2007] Sirivarasai, J.; Kaojarern, S.; Yoovathaworn, K.; Sura, T. Paraoxonase (PON1) polymorphism and activity as the determinants of sensitivity to organophosphates in human subjects (2007), Chem. Biol. Interact., 168, 184-192.
[Schulpis 2007a] Schulpis, K.H.; Karikas, G.A.; Bartzeliotou, A.; Papakonstantinou, E.D.; Kalogerakou, M.; Tsakiris, S. The effect of diet on paraoxonase 1/arylesterase activities in patients with disorders of galactose metabolism (2007), Clin. Endocrinol. (Oxf.), 67, 687-692.
[Isik 2007] Isik, A.; Koca, S.S.; Ustundag, B.; Celik, H.; Yildirim, A. Paraoxonase and arylesterase levels in rheumatoid arthritis (2007), Clin. Rheumatol., 26, 342-348.
[Park 2006] Park, C.H.; Nguyen, S.D.; Kim, M.R.; Jeong, T.S.; Sok, D.E. Differential effect of lysophospholipids on activities of human plasma paraoxonase1, either soluble or lipid-bound (2006), Lipids, 41, 371-380.
[Tavori 2008] Tavori, H.; Khatib, S.; Aviram, M.; Vaya, J. Characterization of the PON1 active site using modeling simulation, in relation to PON1 lactonase activity (2008), Bioorg. Med. Chem., 16, 7504-7509.
[Kasprzak 2009] Kasprzak, M.; Iskra, M.; Majewski, W.; Wielkoszynski, T. Arylesterase and paraoxonase activity of paraoxonase (PON1) affected by ischemia in the plasma of patients with arterial occlusion of the lower limbs (2009), Clin. Biochem., 42, 50-56.
[Chang 2008] Chang, P.; Long, D.; Sun, Q.; Wang, Q.; Bu, Y.; Wu, Y. Identification and characterization of a splice variant of the catalytic domain of mouse NTE-related esterase (2008), Gene, 417, 43-50.
[Keskin 2009] Keskin, M.; Dolar, E.; Dirican, M.; Kiyici, M.; Yilmaz, Y.; Gurel, S.; Nak, S.G.; Erdinc, S.; Gulten, M. Baseline and salt-stimulated paraoxonase and arylesterase activities in patients with chronic liver disease: Relation with disease severity (2009), Intern. Med. J., 39, 243-248.
[Park 2008] Park, Y.J.; Yoon, S.J.; Lee, H.B. A novel thermostable arylesterase from the archaeon Sulfolobus solfataricus P1: purification, characterization, and expression (2008), J. Bacteriol., 190, 8086-8095.
[Pasca 2010] Pasca, S.P.; Dronca, E.; Nemes, B.; Kaucsar, T.; Endreffy, E.; Iftene, F.; Benga, I.; Cornean, R.; Dronca, M. Paraoxonase 1 activities and polymorphisms in autism spectrum disorders (2010), J. Cell. Mol. Med., 14, 600-607.
[Jaichander 2008] Jaichander, P.; Selvarajan, K.; Garelnabi, M.; Parthasarathy, S. Induction of paraoxonase 1 and apolipoprotein A-I gene expression by aspirin (2008), J. Lipid Res., 49, 2142-2148.
[Stevens 2008] Stevens, R.C.; Suzuki, S.M.; Cole, T.B.; Park, S.S.; Richter, R.J.; Furlong, C.E. Engineered recombinant human paraoxonase 1 (rHuPON1) purified from Escherichia coli protects against organophosphate poisoning (2008), Proc. Natl. Acad. Sci. USA, 105, 12780-12784.
[Richter 2009] Richter, R.J.; Jarvik, G.P.; Furlong, C.E. Paraoxonase 1 (PON1) status and substrate hydrolysis (2009), Toxicol. Appl. Pharmacol., 235, 1-9.
[Nguyen 2009] Nguyen, S.D.; Hung, N.D.; Cheon-Ho, P.; Ree, K.M.; Dai-Eun, S. Oxidative inactivation of lactonase activity of purified human paraoxonase 1 (PON1) (2009), Biochim. Biophys. Acta, 1790, 155-160.
[Hofmann 2009] Hofmann, J.; Keifer, M.; Furlong, C.; De Roos, A.; Farin, F.; Fenske, R.; van Belle, G.; Checkoway, H. Serum cholinesterase inhibition in relation to paraoxonase-1 (PON1) status among organophosphate-Exposed agricultural pesticide handlers (2009), Environ. Health Perspect., 117, 1402-1408.
[Popa 2009] Popa, C.; van Tits, L.J.; Barrera, P.; Lemmers, H.L.; van den Hoogen, F.H.; van Riel, P.L.; Radstake, T.R.; Netea, M.G.; Roest, M.; Stalenhoef, A.F. Anti-inflammatory therapy with tumour necrosis factor alpha inhibitors improves high-density lipoprotein cholesterol antioxidative capacity in rheumatoid arthritis patients (2009), Ann. Rheum. Dis., 68, 868-872.
[Antognelli 2009] Antognelli, C.; Gambelunghe, A.; Del Buono, C.; Murgia, N.; Talesa, V.N.; Muzi, G. Crystalline silica Min-U-Sil 5 induces oxidative stress in human bronchial epithelial cells BEAS-2B by reducing the efficiency of antiglycation and antioxidant enzymatic defenses (2009), Chem. Biol. Interact., 182, 13-21.
[Otto 2010] Otto, T.C.; Kasten, S.A.; Kovaleva, E.; Liu, Z.; Buchman, G.; Tolosa, M.; Davis, D.; Smith, J.R.; Balcerzak, R.; Lenz, D.E.; Cerasoli, D.M. Purification and characterization of functional human paraoxonase-1 expressed in Trichoplusia ni larvae (2010), Chem. Biol. Interact., 187, 388-392.
[Hwang 2010] Hwang, H.; Kim, S.; Yoon, S.; Ryu, Y.; Lee, S.Y.; Kim, T.D. Characterization of a novel oligomeric SGNH-arylesterase from Sinorhizobium meliloti 1021 (2010), Int. J. Biol. Macromol., 46, 145-152.
[Camuzcuoglu 2009b] Camuzcuoglu, H.; Toy, H.; Cakir, H.; Celik, H.; Erel, O. Decreased paraoxonase and arylesterase activities in the pathogenesis of future atherosclerotic heart disease in women with gestational diabetes mellitus (2009), J. Womens Health (Larchmt), 18, 1435-1439.
[Grassano 2009] Grassano, A.E.; Ronchi, A.L.; Garcia, P.G.; Mazzaferro, L.; Breccia, J.D. Quantitative relationship between maximum growth rates and the intracellular pattern of alpha-esterase and beta-esterase activity of leguminous infecting bacteria (2009), New Biotechnol., 26, 234-238.
[Wang 2011] Wang, G.; Meng, K.; Luo, H.; Wang, Y.; Huang, H.; Shi, P.; Pan, X.; Yang, P.; Yao, B. Molecular cloning and characterization of a novel SGNH arylesterase from the goat rumen contents (2011), Appl. Microbiol. Biotechnol., 91, 1561-1570.
[Harisa 2011] Harisa, G. L-arginine ameliorates arylesterase/paraoxonase activity of paraoxonase-1 in hypercholesterolemic rats (2011), Asian J. Biochem., 6, 263-272.
[Valiyaveettil 2010] Valiyaveettil, M.; Alamneh, Y.; Biggemann, L.; Soojhawon, I.; Doctor, B.P.; Nambiar, M.P. Efficient hydrolysis of the chemical warfare nerve agent tabun by recombinant and purified human and rabbit serum paraoxonase 1 (2010), Biochem. Biophys. Res. Commun., 403, 97-102.
[Olivero-David 2011] Olivero-David, R.; Schultz-Moreira, A.; Vazquez-Velasco, M.; Gonzalez-Torres, L.; Bastida, S.; Benedi, J.; Isabel Sanchez-Reus, M.; Jose Gonzalez-Munoz, M.; Sanchez-Muniz, F.J. Effects of Nori- and Wakame-enriched meats with or without supplementary cholesterol on arylesterase activity, lipaemia and lipoproteinaemia in growing Wistar rats (2011), Br. J. Nutr., 106, 1476-1486.
[Moghtaderi 2011] Moghtaderi, A.; Hashemi, M.; Dabiri, S.; Moazeni-Roodi, A.; Hosseini, M. Serum paraoxonase and arylesterase activities in patients with lacunar infarction: a case control study (2011), Clin. Biochem., 44, 288-292.
[Hashemi 2011] Hashemi, M.; Kordi-Tamandani, D.M.; Sharifi, N.; Moazeni-Roodi, A.; Kaykhaei, M.A.; Narouie, B.; Torkmanzehi, A. Serum paraoxonase and arylesterase activities in metabolic syndrome in Zahedan, southeast Iran (2011), Eur. J. Endocrinol., 164, 219-222.
[Cayir 2010] Cayir, K.; Bilici, M.; Tekin, S.; Kara, F.; Turkyilmaz, A.; Yildirim, A. Serum paraoxonase and arylesterase activities in esophageal cancer: A controlled study (2010), Eur. J. Gen. Med., 7, 398-403.
[Bayrak 2011] Bayrak, A.; Bayrak, T.; Demirpence, E.; Kilinc, K. Differential hydrolysis of homocysteine thiolactone by purified human serum (192)Q and (192)R PON1 isoenzymes (2011), J. Chromatogr. B, 879, 49-55.
[Duygu 2011] Duygu, F.; Tekin Koruk, S.; Aksoy, N. Serum paraoxonase and arylesterase activities in various forms of hepatitis B virus infection (2011), J. Clin. Lab. Anal., 25, 311-316.
[Valiyaveettil 2011b] Valiyaveettil, M.; Alamneh, Y.; Biggemann, L.; Soojhawon, I.; Farag, H.A.; Agrawal, P.; Doctor, B.P.; Nambiar, M.P. In vitro efficacy of paraoxonase 1 from multiple sources against various organophosphates (2011), Toxicol. In Vitro, 25, 905-913.
[Hiblot 2012] Hiblot, J.; Gotthard, G.; Chabriere, E.; Elias, M. Structural and enzymatic characterization of the lactonase SisLac from Sulfolobus islandicus (2012), PLoS One, 7, e47028.
[Dias 2014] Dias, C.; Batuca, J.; Marinho, A.; Caixas, U.; Monteiro, E.; Antunes, A.; Pereira, S. Quantification of the arylesterase activity of paraoxonase-1 in human blood (2014), Anal. Methods, 6, 289-294.
[Bajaj 2014] Bajaj, P.; Aggarwal, G.; Tripathy, R.K.; Pande, A.H. Interplay between amino acid residues at positions 192 and 115 in modulating hydrolytic activities of human paraoxonase 1 (2014), Biochimie, 105, 202-210.
[Bzdrenga 2014] Bzdrenga, J.; Hiblot, J.; Gotthard, G.; Champion, C.; Elias, M.; Chabriere, E. SacPox from the thermoacidophilic crenarchaeon Sulfolobus acidocaldarius is a proficient lactonase (2014), BMC Res. Notes, 7, 333.
[Navarro-Gonzalez 2012] Navarro-Gonzalez, I.; Sanchez-Ferrer, A.; Garcia-Carmona, F. Molecular characterization of a novel arylesterase from the wine-associated acetic acid bacterium Gluconobacter oxidans 621H (2012), J. Agric. Food Chem., 60, 10789-10795.
[Kallnik 2014] Kallnik, V.; Bunescu, A.; Sayer, C.; Bräsen, C.; Wohlgemuth, R.; Littlechild, J.; Siebers, B. Characterization of a phosphotriesterase-like lactonase from the hyperthermoacidophilic crenarchaeon Vulcanisaeta moutnovskia (2014), J. Biotechnol., 190, 11-17.
[Abulimite 2015] Abulimite, Z.; Mu, X.; Xiao, S.; Liu, M.; Li, Q.; Chen, G. New chemiluminescent substrates of paraoxonase 1 with improved specificity synthesis and properties (2015), Appl. Biochem. Biotechnol., 176, 301-316 .
[Tripathy 2017] Tripathy, R.K.; Aggarwal, G.; Bajaj, P.; Kathuria, D.; Bharatam, P.V.; Pande, A.H. Towards understanding the catalytic mechanism of human paraoxonase 1 experimental and in silico mutagenesis studies (2017), Appl. Biochem. Biotechnol., 182, 1642-1662 .
[Kul 2017] Kul, A.; Uzkeser, H.; Ozturk, N. Paraoxonase and arylesterase levels in Behcets disease and their relations with the disease activity (2017), Biochem. Genet., 55, 335-344 .
[Inmaculada 2016] Inmaculada, N.; Francisco, G. Characterization of cross-linked immobilized arylesterase from Gluconobacter oxydans 621H with activity toward cephalosporin C and 7-aminocephalosporanic acid (2016), Biotechnol. Prog., 32, 36-42 .
[Zsiros 2016] Zsiros, N.; Koncsos, P.; Lorincz, H.; Seres, I.; Katko, M.; Szentpeteri, A.; Varga, V.E.; Fueloep, P.; Paragh, G.; Harangi, M. Paraoxonase-1 arylesterase activity is an independent predictor of myeloperoxidase levels in overweight patients with or without cardiovascular complications (2016), Clin. Biochem., 49, 862-867 .
[Arulkumar 2017] Arulkumar, M.; Vijayan, R.; Penislusshiyan, S.; Sathishkumar, P.; Angayarkanni, J.; Palvannan, T. Alteration of paraoxonase, arylesterase and lactonase activities in people around fluoride endemic area of Tamil Nadu, India (2017), Clin. Chim. Acta, 471, 206-215 .
[Bizon 2018] Bizon, A.; Milnerowicz, H. The effect of divalent metal chelators and cadmium on serum phosphotriesterase, lactonase and arylesterase activities of paraoxonase 1 (2018), Environ. Toxicol. Pharmacol., 58, 77-83 .
[Kahveci 2015] Kahveci, H.; Laloglu, F.; Kilic, O.; Ciftel, M.; Yildirim, A.; Orbak, Z.; Ertekin, V.; Laloglu, E. Serum paraoxonase and arylesterase values as antioxidants in healthy premature infants at fasting and posprandial times (2015), Eur. Rev. Med. Pharmacol. Sci., 19, 1761-1765 .
[Cebi 2015] Cebi, A.; Akgun, E.; Esen, R.; Demir, H.; Cifci, A. The activities of serum paraoxonase and arylesterase and lipid profile in acute myeloid leukemia preliminary results (2015), Eur. Rev. Med. Pharmacol. Sci., 19, 4590-4594 .
[Perla-Kajan 2018] Perla-Kajan, J.; Borowczyk, K.; Glowacki, R.; Nygard, O.; Jakubowski, H. Paraoxonase 1 Q192R genotype and activity affect homocysteine thiolactone levels in humans (2018), FASEB J., 32, 6019 .
[Castellazzi 2016] Castellazzi, M.; Trentini, A.; Romani, A.; Valacchi, G.; Bellini, T.; Bonaccorsi, G.; Fainardi, E.; Cavicchio, C.; Passaro, A.; Zuliani, G.; Cervellati, C. Decreased arylesterase activity of paraoxonase-1 (PON-1) might be a common denominator of neuroinflammatory and neurodegenerative diseases (2016), Int. J. Biochem. Cell Biol., 81, 356-363 .
[Korkmaz 2016] Korkmaz, H.; Tabur, S.; Ozkaya, M.; Oguz, E.; Elboga, U.; Aksoy, N.; Akarsu, E. Paraoxonase and arylesterase levels in autoimmune thyroid diseases (2016), Redox Rep., 21, 227-231 .
[Korkmaz 2015] Korkmaz, H.; Tabur, S.; Oezkaya, M.; Aksoy, N.; Yildiz, H.; Akarsu, E. Paraoxonase and arylesterase activities in patients with papillary thyroid cancer (2015), Scand. J. Clin. Lab. Invest., 75, 259-264 .